Relations of Homo sapiens hydrogencarbonate in Recon X, through Pathway Commons
Pathway Commons derived these pairs by rule from the database's reactions. Any PMIDs belong to those reactions, and may not test the pair.

hydrogencarbonate is produced from carbon dioxide [PMID 120192, 234739, 1311094, 1554744, 2111324, 2169869 and 48 more]; trans-3-methylglutaconyl-CoA(5-) [PMID 11181649, 11406611]; water [PMID 7011879, 7574487, 7672338, 10677517, 10938543, 11101628 and 10 more].
hydrogencarbonate is used to produce (S)-methylmalonyl-CoA(5-) [PMID 3460076, 8188292]; L-glutamate(1-) [PMID 4684686, 8619816]; Oxaloacetate [PMID 6548474]; carbamoyl phosphate(2-) [PMID 4684686, 6249820, 8619816, 10347186, 12853138]; carbon dioxide [PMID 120192, 234739, 1311094, 1554744, 2111324, 2169869 and 48 more]; malonyl-CoA(5-) [PMID 7732023, 9099716, 10677481, 16854592, 17223360, 18455495 and 5 more]; trans-3-methylglutaconyl-CoA(5-) [PMID 11181649, 11406611]; water [PMID 120192, 234739, 1311094, 1554744, 2111324, 2169869 and 48 more].
hydrogencarbonate reacts with 2-methylcrotonoyl-CoA(4-) [PMID 7059658]; 3-methylbut-2-enoyl-CoA(4-) [PMID 7356336, 11181649, 11406611, 16023992]; L-glutamine; acetyl-CoA(4-) [PMID 7732023, 9099716, 10677481, 16854592, 17223360, 18455495 and 5 more]; ammonium [PMID 6249820, 10347186, 12853138]; propionyl-CoA(4-) [PMID 3460076, 8188292]; pyruvate [PMID 4826475, 6548474, 9585002, 10229653, 12437512, 18613815 and 3 more].